R (cpd12749) in ModelSEED biochemistry

Synonyms: Methyl group acceptor

KEGG C05693

Formed in:
- 1-Phenanthrol + CH3-R <=> 1-Methoxyphenanthrene + R (rxn06948, EC 2.1.1.-)
- CH3-R + 1-Hydroxy-6-methoxypyrene <=> R + 1,6-Dimethoxypyrene (rxn16042, EC 2.1.1.-)
Consumed in:
- Se-Adenosylselenomethionine + R <=> Se-Adenosylselenohomocysteine + CH3-R (rxn06818, EC 2.1.1.-)